Regulon: TyrR regulon
Organism: Proteus mirabilis HI4320
Source: RegPrecise 3
Regulator type: Transcription factor
Regulation mode: activator (repressor)
Size: 6 genes in 5 operons
Method: comparative genomics reconstruction; positions are relative to the first gene's start codon
Biological process: Aromatic amino acid metabolism
Effector: Tyrosine; Phenylalanine
Regulator family: TyrR
Regulator locus tag: PMI1369
Regulog: TyrR - Enterobacteriales

Regulated operons:
- tyrR. Site: GTGTCAACTTTTGCTGACAA at -96 (score 3.7). Genes: tyrR (PMI1369): Transcriptional regulator of aromatic amino acid biosynthesis.
- aroP. Site: TCGTAAACATTGATTTACAC at -51 (score 5.1). Genes: aroP (PMI1596): Aromatic amino acid transport protein AroP.
- aroL. Site: TTGTAAATTTTAGATTACAC at -57 (score 5.5). Genes: aroL (PMI0371): Shikimate kinase III (EC 2.7.1.71).
- aroF-tyrA. Sites: GTGTAAAATTAAAATTACAG at -244 (score 5.6); ATGTAAACATATGATTACGA at -127 (score 5.2); ATGGATTGATTTCTTTACAT at -85 (score 4.5). Genes: aroF (PMI0387): 2-keto-3-deoxy-D-arabino-heptulosonate-7-phosphate synthase (EC 2.5.1.54); tyrA (PMI0388): Chorismate mutase I (EC 5.4.99.5) / Cyclohexadienyl dehydrogenase (EC 1.3.1.12)(EC 1.3.1.43).
- tyrP. Sites: TTGTAAACAAAACATTACAC at -106 (score 5.3); TCGTAATTAAAATTTGACAG at -83 (score 4.7). Genes: tyrP (PMI1738): Tyrosine-specific transport protein.
